Data on one enzyme class from the literature (BRENDA) (part 6 of 23)
Reaction: triacylglycerol + H2O = diacylglycerol + a carboxylate
Substrates and products in Serratia marcescens: 3-(4-methoxyphenyl)glycidic acid methyl ester + H2O -> (2R,3S)-3-(4-methoxyphenyl)glycidic acid methyl ester + (2S,3R)-3-(4-methoxyphenyl)glycidic acid + methanol [Matsumane 1994]; (R,S)-flurbiprofen ethyl ester + H2O -> (S)-flurbiprofen + ethanol (high enantiomeric excess and conversion yield of 98% and 48%, respectively) [Lee 2007]; 4-nitrophenyl butyrate + H2O -> 4-nitrophenol + butyrate [Lee 2007, Zhao 2008]; 4-nitrophenyl caprate + H2O -> 4-nitrophenol + caprate (high activity) [Lee 2007]; 4-nitrophenyl caproate + H2O -> 4-nitrophenol + caproate (high activity) [Lee 2007]; 4-nitrophenyl caprylate + H2O -> 4-nitrophenol + caprylate (best 4-nitrophenyl ester substrate) [Lee 2007]; 4-nitrophenyl laurate + H2O -> 4-nitrophenol + laurate [Lee 2007, Zhao 2008]; 4-nitrophenyl myristate + H2O -> 4-nitrophenol + myristate [Lee 2007]; 4-nitrophenyl palmitate + H2O -> 4-nitrophenol + palmitate (low activity) [Lee 2007]; 4-nitrophenyl propionate + H2O -> 4-nitrophenol + propionate (low activity) [Lee 2007]; substrate specificity, no or poor activity with tributyrin, triacetin, tripropionin, tristearin, 4-nitrophenyl stearate, and 4-nitrophenyl acetate, the lipase shows preferential substrate specificity toward the medium-chain-length fatty acids, overview [Lee 2007]; tricaprin + H2O -> dicaprin + caprate (best triacylglyceride substrate) [Lee 2007]; tricaproin + H2O -> dicaproin + caproate [Lee 2007]; tricaprylin + H2O -> dicaprylin + caprylate [Lee 2007]; trilaurin + H2O -> dilaurin + laurate (high activity) [Lee 2007]; trimyristin + H2O -> dimyristin + myristate [Lee 2007]; tripalmitin + H2O -> dipalmitin + palmitate (low activity) [Lee 2007]; (R,S)-flurbiprofen ethyl ester + H2O -> (S)-flurbiprofen + ethanol (enantioselective hydrolysis, kinetic resolution, overview) [Bae 2006]; 4-hydroxy-3-methyl-2-(2-propenyl)-2-cyclopenten-1-one acetate + H2O -> ? (50% conversion) [Zhao 2008]; 4-nitrophenyl acetate + H2O -> 4-nitrophenol + acetate [Zhao 2008]; 4-nitrophenyl decanoate + H2O -> 4-nitrophenol + decanoate [Zhao 2008]; 4-nitrophenyl hexanoate + H2O -> 4-nitrophenol + hexanoate [Zhao 2008]; 4-nitrophenyl myristate + H2O -> 4-nitrophenol + myristate (the enzyme shows maximum activity on 4-nitrophenyl myristate) [Zhao 2008]; 4-nitrophenyl palmitate + H2O -> 4-nitrophenol + palmitate [Zhao 2008]; 4-nitrophenyl propionate + H2O -> 4-nitrophenol + propionate [Zhao 2008]; 4-phenyl-[1,3]-dioxolan-2-one + H2O -> ? (9.6% conversion) [Zhao 2008]
Substrates and products in Serratia marcescens: glycidyl butyrate + H2O -> ? (49% conversion) [Zhao 2008]; methyl acetate + H2O -> ? (25% conversion) [Zhao 2008]; methyl mandelate + H2O -> ? (33% conversion) [Zhao 2008]; does not hydolyze propylene carbonate [Zhao 2008]; naproxen methyl ester + H2O -> ? (41% conversion) [Zhao 2008]; trans-3-(4'-methoxyphenyl) glycidic acid methyl ester + H2O -> ? (60% conversion) [Zhao 2008]; (+/-)-trans-3-(4'-methoxy-phenyl)-glycidyl methyl ester + H2O -> (2R,3S)-3-(4-hydroxyphenyl)oxirane-2-carboxylic acid + methyl (2S,3R)-3-(4-hydroxyphenyl)oxirane-2-carboxylate + methanol (50% conversion yield after 4 h in 100 mM potassium phosphate buffer, pH 7.5, at 30 °C) [Wang 2010]; 4-nitrophenyl acetate + H2O -> 4-nitrophenol + acetate (worst substrate, less than 5% activity compared to 4-nitrophenyl laurate) [Wang 2010]; 4-nitrophenyl butyrate + H2O -> 4-nitrophenol + butyrate (about 10% activity compared to 4-nitrophenyl laurate) [Wang 2010]; 4-nitrophenyl decanoate + H2O -> 4-nitrophenol + decanoate (about 30% activity compared to 4-nitrophenyl laurate) [Wang 2010]; 4-nitrophenyl laurate + H2O -> 4-nitrophenol + laurate (maximum activity on 4-nitrophenyl laurate) [Wang 2010]; 4-nitrophenyl myristate + H2O -> 4-nitrophenol + myristate (about 90% activity compared to 4-nitrophenyl laurate) [Wang 2010]; 4-nitrophenyl palmitate + H2O -> 4-nitrophenol + palmitate (about 30% activity compared to 4-nitrophenyl laurate) [Wang 2010]; 4-nitrophenyl propionate + H2O -> 4-nitrophenol + propionate (about 5% activity compared to 4-nitrophenyl laurate) [Wang 2010]
Metals and ions in Serratia marcescens: Ca2+ (activates 4.6fold at 10 mM, the Esf lipase contains a nine-residue GGXGXDXXX sequence motif in the upstream region of the C-terminal motif, known to form a parallel beta-roll structure binding Ca2+ ions) [Lee 2007]; Ca2+ (activates the enantioselective hydrolysis of (R,S)-flurbiprofen ethyl ester) [Bae 2006]; Co2+ (activates slightly, but reduces enantioslectivity) [Bae 2006]; Mn2+ (activates slightly, but reduces enantioslectivity) [Bae 2006]; not activated by Ca2+ [Zhao 2008]; Ba2+ (130% activity at 2 mM) [Wang 2010]; Ca2+ (adding Ca2+ to a final concentration of 5 mM increases the activity of lipase by nearly 5fold with respect to the control) [Wang 2010]; Cu2+ (172.5% activity at 2 mM) [Wang 2010]; Li+ (140% activity at 2 mM) [Wang 2010]; the enzyme is not influenced by Fe2+, Mn2+, and Mg2+ [Wang 2010]; Ni2+ (172.5% activity at 2 mM) [Wang 2010]
Activators (+) in Serratia marcescens: Triton X-207 induces and enhances enzyme secretion from the overexpressing Serratia marcescens strain best at 3.0%, effect of surfactants on secretion of enantioselective Esf lipase in transformant strain BESF overexpressing the esf gene [Lee 2007]; 2-mercaptoethanol (activate slightly) [Bae 2006]; DTT (activate slightly) [Bae 2006]; effects of surfactants on the enantioselective hydrolysis of (R,S)-flurbiprofen ethyl ester into (S)-flurbiprofen [Bae 2006]; Triton X-207 (activates the enantioselective hydrolysis of (R,S)-flurbiprofen ethyl ester) [Bae 2006]; Triton X-305 (activates the enantioselective hydrolysis of (R,S)-flurbiprofen ethyl ester) [Bae 2006]; Gum arabic (142% relative activity at 1% (w/v)) [Zhao 2008]; Pg350me (117% relative activity at 1% (w/v)) [Zhao 2008]; polyvinyl alcohol (118% relative activity at 1% (w/v)) [Zhao 2008]; the enzyme is not influenced by PEG1500 and PEG20000 [Wang 2010]; PEG4000 (116% activity at 0.1% (w/v)) [Wang 2010]
Inhibitors (-) in Serratia marcescens: Cu2+ [Bae 2006]; EDTA [Bae 2006]; Mg2+ (slightly inhibits the reaction activity but enhances the enantioselectivity of the hydrolysis of (R,S)-flurbiprofen ethyl ester) [Bae 2006]; effects of surfactants on the enantioselective hydrolysis of (R,S)-flurbiprofen ethyl ester into (S)-flurbiprofen, PMSF are poor inhibitors [Bae 2006]; SDS [Bae 2006]; Zn2+ [Bae 2006]; acetone (98.3% inhibition at 50% (v/v)) [Zhao 2008]; Ca2+ (95.0% residual activity at 10 mM) [Zhao 2008]; Co2+ (46.0% residual activity at 10 mM) [Zhao 2008]; Cu2+ (37.0% residual activity at 10 mM) [Zhao 2008]; EDTA (16.0% residual activity at 10 mM) [Zhao 2008]; ethanol (98.8% inhibition at 50% (v/v)) [Zhao 2008]; Fe2+ (14.0% residual activity at 10 mM) [Zhao 2008]; Fe3+ (12% residual activity at 10 mM) [Zhao 2008]; Isopropanol (98.9% inhibition at 50% (v/v)) [Zhao 2008]; K+ (89.0% residual activity at 10 mM) [Zhao 2008]; methanol (99% inhibition at 50% (v/v)) [Zhao 2008]; Mg2+ (88.0% residual activity at 10 mM) [Zhao 2008]; Mn2+ (60.0% residual activity at 10 mM) [Zhao 2008]; Na+ (90.0% residual activity at 10 mM) [Zhao 2008]; Ni2+ (40.0% residual activity at 10 mM) [Zhao 2008]; Pg250de (78% residual activity at 1% (v/v)) [Zhao 2008]; Pg400de (96% residual activity at 1% (v/v)) [Zhao 2008]; Triton X-100 (inhibits the activity seriously) [Zhao 2008]; Triton X-45 (inhibits the activity seriously) [Zhao 2008]; Tween 80 (72% residual activity at 1% (v/v)) [Zhao 2008]; Zn2+ (16.2% residual activity at 10 mM) [Zhao 2008]; EDTA (25.3% residual activity at 2 mM) [Wang 2010]; SDS (20.1% residual activity at 0.1% (w/v)) [Wang 2010]; Triton X-100 (2.3% residual activity at 0.1% (w/v)) [Wang 2010]; Tween 20 (80.1% residual activity at 0.1% (w/v)) [Wang 2010]; Zn2+ (80% residual activity at 2 mM) [Wang 2010]
KM in Serratia marcescens: 222 mM for (+/-)-trans-3-(4'-methoxy-phenyl)-glycidyl methyl ester (at pH 7.5 and 30°C) [Wang 2010]
Specific activity in Serratia marcescens: 58.4 µmol/min/mg (purified Esf lipase) [Lee 2007]; 118 µmol/min/mg (purified native enzyme) [Bae 2006]; 90 µmol/min/mg (crude enzyme, using 4-nitrophenyl butyrate as substrate, in 100 mM potassium phosphate buffer (pH 7.0), at 30°C) [Zhao 2008]; 497 µmol/min/mg (after 5.5fold purification, using 4-nitrophenyl butyrate as substrate, in 100 mM potassium phosphate buffer (pH 7.0), at 30°C) [Zhao 2008]; 2.4 µmol/min/mg (enzyme from supernatant of cell lysate, using 4-nitrophenyl acetate as substrate, at pH 7.5 and 30°C) [Wang 2010]; 5.7 µmol/min/mg (enzyme after 2.4fold purification, using 4-nitrophenyl acetate as substrate, at pH 7.5 and 30°C) [Wang 2010]
Localisation in Serratia marcescens: extracellular (enzyme secretion, the Esf lipase does not possess an N-terminal signal sequence commonly required for the secretion of lipase, but it contains an extreme C-terminal motif consisting of a hydrophobic five-residue sequence that can be recognized by an ABC-transporter system correlated to a signal peptide-independent mechanism for the secretion of protein in Gram-negative bacteria) [Lee 2007]; extracellular [Bae 2006]
Subunits in Serratia marcescens: x * 64978, sequence calculation, x * 65000, wild-type enzyme, SDS-PAGE, x * 69000, recombinant His-tagged enzyme [Lee 2007]; x * 64900, SDS-PAGE [Bae 2006]; homodimer (2 * 65000, native lipase, gel filtration) [Zhao 2008]; x * 65000, SDS-PAGE [Wang 2010]
Molecular weight in Serratia marcescens: 64978 Da (x * 64978, sequence calculation, x * 65000, wild-type enzyme, SDS-PAGE, x * 69000, recombinant His-tagged enzyme) [Lee 2007]; 65000 Da (x * 64978, sequence calculation, x * 65000, wild-type enzyme, SDS-PAGE, x * 69000, recombinant His-tagged enzyme) [Lee 2007]; 69000 Da (x * 64978, sequence calculation, x * 65000, wild-type enzyme, SDS-PAGE, x * 69000, recombinant His-tagged enzyme) [Lee 2007]; 64900 Da (x * 64900, SDS-PAGE) [Bae 2006]; 52000 Da [Joseph 2008]; 65000 Da (SDS-PAGE) [Zhao 2008]; 140000 Da (native lipase, gel filtration) [Zhao 2008]; 65000 Da (x * 65000, SDS-PAGE) [Wang 2010]
pH optimum in Serratia marcescens: 8.5 [Matsumane 1994]; 7 [Lee 2007]; 7.5 (assay at) [Bae 2006]; 8 [Joseph 2008, Zhao 2008]; 9 [Wang 2010]
pH range in Serratia marcescens: 4-11 [Lee 2007]
Temperature optimum in Serratia marcescens: 22 °C [Matsumane 1994]; 37 °C [Lee 2007, Bae 2006, Joseph 2008]; 40 °C [Wang 2010]
Temperature range in Serratia marcescens: 20-80 °C [Lee 2007]; 25-45 °C (the purified lipase keeps not less than 80% of the maximum activity at 40°C in a temperature range of 25-45°C) [Wang 2010]
pI in Serratia marcescens: 4.2 (isoelectric focusing) [Zhao 2008]
pH stability in Serratia marcescens: 6.6 (remains stable at pH 6.6) [Joseph 2008]; 6-9 [Zhao 2008]; 5-6.8 (the recombinant lipase displays excellent stability at pH 5.0-6.8 and is stable over a pH range of 5.0-6.8 with more than 80% residual activity after being incubated at 4°C for 20 h) [Wang 2010]
Thermal stability in Serratia marcescens: 5-65 °C (90% activity at 5°C, remains stable at 65°C) [Joseph 2008]; 50 °C (retains 71% activity after incubation at 50°C for 1 h) [Zhao 2008]; 30-50 °C (the recombinant lipase displays excellent stability below 30°C. After being incubated at temperatures of 30, 40, and 50°Cfor 0.5-2 h, the enzyme has a remaining residual activity of over 90% at 30°C compared with the initial activity before incubation. However, 0.5 h later, the residual activity decreases sharply when the temperature is above 50°C) [Wang 2010]
Cloning in Serratia marcescens: gene esf, construction and screening of a genetic library, DNA and amino acid sequence determination and analysis, reintroduction, overexpression in, and secretion from the transformed parent strain ES-2, i.e. strain BESF, expression as His-tagged enzyme in Escherichia coli [Lee 2007]; phylogenetic tree [Bae 2006]; expressed as an N-terminus His-tag fusion protein in Escherichia coli BL21(DE3) cells [Wang 2010]
Purification in Serratia marcescens: native secreted enantioselective lipase 12.1fold from culture supernatant by ultrafiltration, hydrophobic interaction and anion exchange chromatography [Lee 2007]; native enzyme 56fold from cell culture supernatant by ultrafiltration, hydrophobic interaction chromatography, and anion exchange chromatography [Bae 2006]; CM-cellulose column chromatography, DEAE cellulose column chromatography, and Sephadex G-150 gel filtration [Joseph 2008]; ammonium sulfate precipitation, DEAE-Toyopearl 650 M column chromatography, Sephadex G150 gel filtration, and phenyl-Toyopearl 650 M column chromatography [Zhao 2008]; Ni-NTA agarose column chromatography [Wang 2010]
Application in Serratia marcescens: synthesis (production of (2R,3S)-3-(4-methoxyphenyl)glycidic acid methyl ester, which is an intermediate in the synthesis of diltiazem. diltiazem hydrochloride is a coronary vasodilator and a calcium channel blocker) [Matsumane 1994]; biofuel production (conversion of degummed soybean oil to biodiesel fuel, synthesis of lipase-catalyzed biodiesel) [Joseph 2008]; detergent (detergents and cold water washing, production of alpha-butylglucoside lactate by transesterification for cosmetics) [Joseph 2008]; environmental protection (degradation of lipid wastes, bioremediation and bioaugumentation, removal of solid and water pollution by hydrocarbons, oils and lipids) [Joseph 2008]; food industry (protein polymerization and gelling in fish, improvement in food texture, flavor modification, production of fatty acids and interestrification of fats) [Joseph 2008]; synthesis (synthesis of arylaliphatic glycolipids, ethyl esterification of docosahexaenoic acid to ethyl docosahexaenoate, synthesis of citronellol laurate from citronellol and lauric acid, optically active ester synthesis, ester synthesis, desymmetrization and production of peracids, organic synthesis of chiral intermediates, synthesis of butyl caprylate in n-heptane, synthesis of butyl lactate by transesterification, synthesis of amide) [Joseph 2008]; synthesis (the highly enantioselective lipase from Serratia marcescens ECU1010 is a robust biocatalyst for practical use in large-scale production of diltiazem intermediate) [Wang 2010]
Reaction and mechanism in Sus scrofa: triacylglycerol + H2O = diacylglycerol + a carboxylate (the catalytic triad consists of Ser, His, and Asp residues, as for serine proteases) [Maruyama 2003]; triacylglycerol + H2O = diacylglycerol + a carboxylate (ping pong bi bi kinetic mechanism) [Bezbradica 2007]
Natural substrates and products in Sus scrofa: the enzyme is involved in basal lipolysis of storage triacylglycerides, and hormonally as well as developmentally regulated, physiological functions, role in apoB-containing lipoprotein assembly in the endoplasmic reticulum, overview [Dolinsky 2004]; triacylglycerol + H2O -> diacylglycerol + a carboxylate [Aloulou 2014]
Substrates and products in Sus scrofa: tributyrin + H2O -> butyric acid + ? [O'Connor 1988, Brockmann 1981, Sikk 1985, David 1998]; tripropionin + H2O -> propionic acid + ? [Garner 1980, Granon 1980]; ethyl myristate + H2O -> ethanol + myristic acid [Savary 1972]; ethyl palmitate + H2O -> ethanol + palmitic acid [Savary 1972]; hexadecyl butyrate + H2O -> hexadecanol + butyric acid [Savary 1972]; hexadecyl formate + H2O -> hexadecanol + formic acid [Savary 1972]; hexadecyl propionate + H2O -> hexadecanol + propionic acid [Savary 1972]; methyl myristate + H2O -> methanol + myristic acid [Savary 1972]; n-butyl palmitate + H2O -> n-butanol + palmitic acid [Savary 1972]; n-hexyl laurate + H2O -> n-hexanol + lauric acid [Savary 1972]; n-propyl myristate + H2O -> n-propanol + myristic acid [Savary 1972]; tetradecyl butyrate + H2O -> tetradecanol + butyric acid [Savary 1972]; methyl esters are cleaved by lipase 5 times faster than ethyl esters. The relative hydrolysis rates are rather low for esters of C3 and C4 alcohols, they increase abruptly for esters of n-hexyl alcohol, which are cleaved faster than methyl esters [Savary 1971]; trihexanoin + H2O -> hexanoic acid + ? [Granon 1980]; 1,2-didecanoyl-rac-glycerol + H2O -> ? [Sugihara 1986]; methylbutyrate + H2O -> methanol + butyric acid [David 1998]; monoacetylglycerol + H2O -> acetic acid + glycerol [David 1998]; p-nitrophenyl acetate + H2O -> p-nitrophenol + acetic acid [David 1998]; triacetylglycerol + H2O -> acetic acid + ? [David 1998]; vitamin A acetate + H2O -> ? [David 1998]; enzyme does not possess protease activity and does not hydrolyze peptide bonds, no activity with N-benzoyl-L-tyrosine 4-nitroanilide [Maruyama 2003]; tributyrin + H2O -> dibutyrin + butyrate [Maruyama 2003]; tricaprylin + H2O -> dicaprylin + caprylate [Haiker 2004]; triolein + H2O -> diolein + oleate (substrate is an olive oil/gum arabic emulsion containing radiolabeled triolein in presence of bile acids and lecithin at rate-limiting concentrations, rapid exchange of the enzyme between two different triacylglycerol droplets measured by a non-exchanging enzyme inhibitor in one of the droplets) [Haiker 2004]; 1-caprin + H2O -> glycerol + caprate [Tsuzuki 2004]; 1-olein + H2O -> glycerol + oleate [Tsuzuki 2004]; tricaprin + H2O -> dicaprin + caprate [Tsuzuki 2004]; triolein + H2O -> diolein + oleate [Tsuzuki 2004, Edashige 2008]; olive oil + H2O -> ? [Paula 2007, Aloulou 2014, Wilcox 2014, Bou Ali 2013]; pancreatic lipase-catalyzed esterification of n-butanoic acid in solvent-free system and in isooctane carried out with three alcohols: n-pentanol, n-heptanol and geraniol, overview, substrate polarity has an effect on the lipase-catalyzed synthesis of aroma esters in solvent-free systems, solvent-free synthesis enzyme inactivation by acid substrate [Bezbradica 2007]
Substrates and products in Sus scrofa: high linoleic sunflower oil + H2O -> ? [Utsugi 2009]; high oleic sunflower oil + H2O -> ? [Utsugi 2009]; 4-nitrophenyl palmitate + H2O -> 4-nitrophenol + palmitate [Slanc 2009]; 5-bromo-4-chloro-3-indoxyl palmitate + H2O -> ? [Slanc 2009]; L-alpha-phosphatidylcholine + H2O -> ? [Aloulou 2014]; tributyrin + H2O -> ? [Aloulou 2014, Bou Ali 2013]; 1,2 di-O-lauryl-rac-glycero-3-(glutaric acid 6-methyl) resorufin ester + H2O -> ? [Wilcox 2014]; trioctanoyl glycerol + H2O -> ? [Bou Ali 2013]
Activators (+) in Sus scrofa: six disulfide bridges and two free thiols: The disulfide bridges form relatively small loops along the main chain [Benkouka 1982]; Colipase (cofactor) [Erlanson 1972, Malie 1973]; Colipase (a single-chain polypeptide with a MW of approximately 10000 Da) [Erlanson 1972]; Colipase (large scale purification of the cofactor) [Malie 1973]; Bile salts (around 0.2 mM, enhance lipolysis slightly, activation depends on substrate, it is maximal for trihexanoin hydrolysis, no activation of tripropionin hydrolysis) [Granon 1980]; Colipase (increases the activity on short-chain triglycerides, but only at high temperature when lipase denaturation occurs) [Granon 1980]; Phospholipid (enhances the hydrophobic character of the lipid binding domain of the enzyme responsible for its penetration into organized lipid structure) [Sugihara 1986]; active towards triacylglycerols containing short fatty acids from C2 to C6 [David 1998]
Inhibitors (-) in Sus scrofa: Colipase (at high concentrations relative to lipase) [Borgström 1982]; boronic acid (alkane boronic acid and arene boronic acid, competitive) [Garner 1980]; Diethyl p-nitrophenyl phosphate (i.e. E600, inhibition in presence of bile salts) [Maylie 1972]; bis-p-nitrophenyl methylphosphonate (complete and irreversible inhibition) [Sikk 1985]; diisopropyl fluorophosphate [David 1998]; phenylmethylsulfonyl fluoride [David 1998]; lysophosphatidylcholine (increases Km and reduces Vmax of the enzyme with triaclyglyrol substrates, not with monoacylglycerols, the activity is completely restored by addition of taurodeoxycholine or phospholipid) [Tsuzuki 2004]; galacturonic acid [Edashige 2008]; Pectin (pectin freshly isolated from citrus segment membranes is a strong inhibitor of lipase activity, commercial citrus pectin shows a weak inhibitory effect (activity is reduced by 20%)) [Edashige 2008]; wheat bran [Edashige 2008]; plant extracts from bearberry (Arctostaphylos uva-ursi), garden pea (Pisum sativum), Norway spruce (Picea abies) and large leaved lime (Tilia platyphyllos) show inhibition of pancreatic lipase (over 40%) [Slanc 2009]; alginate (alginate inhibits pancreatic lipase by a maximum of 72.2% with synthetic substrate and 58% with natural substrate. High-guluronic acid alginates from Laminaria hyperborea seaweed inhibit pancreatic lipase to a significantly higher degree than high-mannuronic acid alginates from Lessonia nigrescens) [Wilcox 2014]; diethyl 4-nitrophenyl phosphate (diethyl 4-nitrophenyl phosphate is only ìnhibitory in the presence of deoxycholic acid sodium salt (2 mM)) [Bou Ali 2013]
KM in Sus scrofa: kinetics in presence of lysophosphatidylcholine and of taurodeoxycholine [Tsuzuki 2004]; 0.36 mM for triolein (pH 7.0, 37°C) [Tsuzuki 2004]; 0.47 mM for tricaprin (pH 7.0, 37°C) [Tsuzuki 2004]; 0.86 mM for 1-olein (pH 7.0, 37°C) [Tsuzuki 2004]; 1.17 mM for 1-caprin (pH 7.0, 37°C) [Tsuzuki 2004]; 330 mM for olive oil (pH 7.0, 37°C, immobilized lipase) [Paula 2007]; 534 mM for olive oil (pH 7.0, 37°C, free lipase) [Paula 2007]; kinetic constants of ester synthesis catalyzed with porcine pancreatic lipase, overview [Bezbradica 2007]
Specific activity in Sus scrofa: 5120 µmol/min/mg [Brockmann 1981]; 290 µmol/min/mg [David 1998]; 0.157 µmol/min/mg (commercial preparation) [Bezbradica 2007]; 3 µmol/min/mg (supernatant, with tributyrin as substrate, at pH 8.0 and 37°C) [Bou Ali 2013]; 70 µmol/min/mg (after 23.33fold purification, with tributyrin as substrate, at pH 8.0 and 37°C) [Bou Ali 2013]
Function in Sus scrofa: physiological function (ATGL expression reacts to hormonal stimuli and plays a role in catecholamine-induced lipolysis in porcine adipose tissue) [Deiuliis 2008]
Expression in Sus scrofa: down-regulated (ATGL transcript levels are hormone sensitive, and are decreased by insulin and forskolin in primary pig preadipocytes) [Deiuliis 2008]; up-regulated (peroxisome proliferator-activated receptor gamma transcript levels increase concomitant with ATGL gene expression, suggesting a possible role in the regulation of ATGL by adipogenic regulators) [Deiuliis 2008]
Localisation in Sus scrofa: cytosol [Guibe-Jampel 1987, Benkouka 1982]; endoplasmic reticulum [Dolinsky 2004]; lipid droplet [Dolinsky 2004]; microsome [Dolinsky 2004]
Source tissue in Sus scrofa: pancreas [O'Connor 1988, Guibe-Jampel 1987, Benkouka 1982, Borgström 1982, De Caro 1981, Brockmann 1981, Garner 1980, Rovery 1978, Savary 1972, Maylie 1972, Erlanson 1972, Garner 1972, Malie 1973, Savary 1971, Sikk 1985, Granon 1980, Sugihara 1986, Haiker 2004, Tsuzuki 2004, Edashige 2008, Utsugi 2009, Slanc 2009, Aloulou 2014, Wilcox 2014, Bou Ali 2013]; intestinal mucosa [David 1998]; cartilage (elastin, commercial product) [Maruyama 2003]; pancreas (2 commercially available enzymes) [Maruyama 2003]; commercial preparation (highly purified pancreatic lipase) [Tsuzuki 2004]; adipocyte (hormone-sensitive lipase, lipolysis of storage triacylglycerides) [Dolinsky 2004]; liver [Dolinsky 2004]; tissue-specific functions, expression is developmentally regulated, detailed overview [Dolinsky 2004]; commercial preparation (from pancreas) [Paula 2007, Bezbradica 2007]; pancreas (commercial preparation) [Paula 2007, Bezbradica 2007]; adipocyte [Deiuliis 2008]; analysis of ATGL gene and protein expression in vitro and in vivo, tissue expression analysis, overview [Deiuliis 2008]; skeletal muscle [Deiuliis 2008]; white adipose tissue (ATGL expression increases dramatically in the subcutaneous adipose during adipose development and maturation, as well as during in vitro adipogenesis. Within the white adipose tissue, ATGL is expressed at higher levels in the adipocyte than in the stromal-vascular fraction) [Deiuliis 2008]

Enzyme: EC 3.1.1.3: triacylglycerol lipase.
Names used in Moesziomyces antarcticus: amano AP [Sharma 2001]; amano B [Sharma 2001]; amano CE [Sharma 2001]; amano CES [Sharma 2001]; amano P [Sharma 2001]; amno N-AP [Sharma 2001]; BAL [Sharma 2001]; Bile-salt-stimulated lipase [Sharma 2001]; BSSL [Sharma 2001]; butyrinase [Sharma 2001]; cacordase [Sharma 2001]; CALB [Sharma 2001, Tanino 2009, Schoffelen 2008, Chen 2008a, Hilterhaus 2008]; capalase L [Sharma 2001]; Carboxyl ester lipase [Sharma 2001]; cholesterol esterase [Sharma 2001]; Cytotoxic T lymphocyte lipase [Sharma 2001]; EDL [Sharma 2001]; endothelial cell-derived lipase [Sharma 2001]; endothelial-derived lipase [Sharma 2001]; GA 56 (enzyme) [Sharma 2001]; Gastric lipase [Sharma 2001]; GEH [Sharma 2001]; glycerol ester hydrolase [Sharma 2001]; glycerol-ester hydrolase [Sharma 2001]; heparin releasable hepatic lipase [Sharma 2001]; hepatic lipase [Sharma 2001]; hepatic monoacylglycerol acyltransferase [Sharma 2001]; Lingual lipase [Sharma 2001]; lipase [Sharma 2001, Brusamarelo 2010]; lipase, triacylglycerol [Sharma 2001]; lipazin [Sharma 2001]; liver lipase [Sharma 2001]; meito MY 30 [Sharma 2001]; meito Sangyo OF lipase [Sharma 2001]; Pancreatic lipase [Sharma 2001]; Pancreatic lysophospholipase [Sharma 2001]; PGE [Sharma 2001]; PL-RP2 [Sharma 2001]; post-heparin plasma protamine-resistant lipase [Sharma 2001]; PPL [Sharma 2001]; Pregastric esterase [Sharma 2001]; Pregastric lipase [Sharma 2001]; salt-resistant post-heparin lipase [Sharma 2001]; steapsin [Sharma 2001]; Sterol esterase [Sharma 2001]; takedo 1969-4-9 [Sharma 2001]; teenesterase [Sharma 2001]; tiacetinase [Sharma 2001]; tibutyrin esterase [Sharma 2001]; triacylglycerol ester hydrolase [Sharma 2001]; Triacylglycerol lipase [Sharma 2001]; tributyrase [Sharma 2001]; tributyrinase [Sharma 2001]; triglyceridase [Sharma 2001]; triglyceride hydrolase [Sharma 2001]; triglyceride lipase [Sharma 2001]; triolein hydrolase [Sharma 2001]; tween hydrolase [Sharma 2001]; tween-hydrolyzing esterase [Sharma 2001]; Tweenase [Sharma 2001]; CalA [Pfeffer 2006, Engstroem 2010]; lipase A [Pfeffer 2006, Engstroem 2010]; lipase B [Pilarek 2007, Tanino 2009, Schoffelen 2008, Chen 2008a, Hilterhaus 2008, Choo 2009, Juhl 2010]; novozym 435 (commercial preparation) [Choo 2009, Brusamarelo 2010]; CAL-A (isozyme) [Alatorre-Santamaria 2008]; CAL-B (isozyme) [Alatorre-Santamaria 2008]; Chirazyme L-5 (commercial preparation) [Alatorre-Santamaria 2008]; Novozyme 435 (commercial preparation) [Alatorre-Santamaria 2008]
Names used in Moesziomyces antarcticus: Novozyme CALB L (commercial preparation) [Juhl 2010]
Protein in Serratia marcescens: Sr41 8000 [Matsumane 1994]; Q0MVP2 (gene esf) [Lee 2007]; studied in [Bae 2006, Joseph 2008, Zhao 2008, Wang 2010]
Names used in Serratia marcescens: enantioselective lipase [Lee 2007]; Esf lipase [Lee 2007]; extracellular lipase [Bae 2006]; triacylglycerol acylhydrolase [Bae 2006]; triacylglycerol acyl hydrolase [Joseph 2008]; lipase [Zhao 2008, Wang 2010]; triacylglycerol hydrolase [Zhao 2008]
Protein in Sus scrofa: studied in [O'Connor 1988, Guibe-Jampel 1987, Benkouka 1982, Borgström 1982, De Caro 1981, Brockmann 1981, Garner 1980, Rovery 1978, Savary 1972, Maylie 1972, Erlanson 1972, Garner 1972, Malie 1973, Savary 1971, Sikk 1985, Granon 1980, Sugihara 1986, David 1998, Haiker 2004, Tsuzuki 2004, Dolinsky 2004, Bezbradica 2007, Edashige 2008, Utsugi 2009, Slanc 2009]; studied in [Deiuliis 2008, Aloulou 2014, Wilcox 2014, Bou Ali 2013]; 3 commercially available enzymes, PPL [Maruyama 2003]; PNLIP (P00591) [Paula 2007]

References:
[O'Connor 1988] O'Connor, K.C.; Bailey, J.E. Hydrolysis of emulsified tributyrin by porcine pancreatic lipase (1988), Enzyme Microb. Technol., 10, 352-356.
[Guibe-Jampel 1987] Guibe-Jampel, E.; Rousseau, G.; Salaun, J. Enantioselective hydrolysis of racemic diesters by porcine pancreatic lipase (1987), J. Chem. Soc. Chem. Commun., 1987, 1080-1081.
[Benkouka 1982] Benkouka, F.; Guidoni, A.A.; de Caro, J.D.; Bonicel, J.J.; Desnuelle, P.A.; Rovery, M. Porcine pancreatic lipase. The disulfide bridges and the sulfhydryl groups (1982), Eur. J. Biochem., 128, 331-341.
[Borgström 1982] Borgström, B. The temperature-dependent interfacial inactivation of porcine pancreatic lipase. Effect of colipase and bile salts (1982), Biochim. Biophys. Acta, 712, 490-497.
[De Caro 1981] De Caro, J.; Boudouard, M.; Bonicel, J.; Guidoni, A.; Desnuelle, G.P.; Rovery, M. Porcine pancreatic lipase. Complementation of the primary structure (1981), Biochim. Biophys. Acta, 71, 129-138.
[Brockmann 1981] Brockmann, H.L. Triglyceride lipase from porcine pancreas (1981), Methods Enzymol., 71, 619-627.
[Garner 1980] Garner, C.W. Boronic acid inhibitors of porcine pancreatic lipase (1980), J. Biol. Chem., 255, 5064-5068.
[Rovery 1978] Rovery, M.; Boudouard, M.; Bianchetta, J. An improved large scale procedure for the purification of porcine pancreatic lipase (1978), Biochim. Biophys. Acta, 525, 373-379.
[Savary 1972] Savary, P. Action of rat pancreatic juice and of purified pig pancreatic lipase upon the esters of short-chain aliphatic monoacids and long-chain primary monoalcohols (1972), Biochim. Biophys. Acta, 270, 463-471.
[Maylie 1972] Maylie, M.F.; Charles, M.; Desnuelle, P. Action of organophosphates and sulfonyl halides on porcine pancreatic lipase (1972), Biochim. Biophys. Acta, 276, 162-175.
[Erlanson 1972] Erlanson, C.; Borgström, B. Purification and further characterization of co-lipase from porcine pancreas (1972), Biochim. Biophys. Acta, 271, 400-412.
[Garner 1972] Garner, C.W.; Smith, L.C. Porcine pancreatic lipase. A glycoprotein (1972), J. Biol. Chem., 247, 561-565.
[Malie 1973] Malie, M.F.; Charles, M.; Astier, M.; Desnuelle, P. On porcine pancreatic colipase: large scale purification and some properties (1973), Biochem. Biophys. Res. Commun., 52, 291-297.
[Savary 1971] Savary, P. The action of pure pig pancreatic lipase upon esters of long-chain fatty acids and short-chain primary alcohols (1971), Biochim. Biophys. Acta, 248, 149-155.
[Sikk 1985] Sikk, P.; Osa, A.; Aaviksaar, A. Irreversible inhibition of pancreatic lipase by bis-p-nitrophenyl methylphosphonate (1985), FEBS Lett., 184, 193-196.
[Granon 1980] Granon, S.; Semeriva, M. Effect of taurodeoxycholate, colipase and temperature on the interfacial inactivation of porcine pancreatic lipase (1980), Eur. J. Biochem., 111, 117-124.
[Sugihara 1986] Sugihara, A.; Gargouri, Y.; Pieroni, G.; Riviere, C.; Saeda, L.; Verger, R. Activities and interfacial properties of Rhizopus delemar and porcine pancreatic lipases after treatment with phospholipids (1986), Biochemistry, 25, 3430-3434.
[David 1998] David, L.; Guo, X.J.; Villard, C.; Moulin, A.; Puigserver, A. Purification and molecular cloning of porcine intestinal glycerol-ester hydrolase--evidence for its identity with carboxylesterase (1998), Eur. J. Biochem., 257, 142-148.
[Sharma 2001] Sharma, R.; Chisti, Y.; Banerjee, U.C. Production, purification, characterization, and applications of lipases (2001), Biotechnol. Adv., 19, 627-662.
[Maruyama 2003] Maruyama, T.; Nakajima, M.; Kondo, H.; Kawasaki, K.; Seki, M.; Goto, M. Can lipases hydrolyze a peptide bond? (2003), Enzyme Microb. Technol., 32, 655-657.
[Matsumane 1994] Matsumane, H.; Furui, M.; Shibatani, T.; Tosa, T. Production of optically active 3-phenylglycidic acid ester by the lipase from Serratia marcescens in a hollow-fiber membrane reactor (1994), J. Ferment. Bioeng., 78, 59-63.
[Haiker 2004] Haiker, H.; Lengsfeld, H.; Hadvary, P.; Carriere, F. Rapid exchange of pancreatic lipase between triacylglycerol droplets (2004), Biochim. Biophys. Acta, 1682, 72-79.
[Tsuzuki 2004] Tsuzuki, W.; Ue, A.; Nagao, A.; Endo, M.; Abe, M. Inhibitory effect of lysophosphatidylcholine on pancreatic lipase-mediated hydrolysis in lipid emulsion (2004), Biochim. Biophys. Acta, 1684, 1-7.
[Dolinsky 2004] Dolinsky, V.W.; Gilham, D.; Alam, M.; Vance, D.E.; Lehner, R. Triacylglycerol hydrolase: role in intracellular lipid metabolism (2004), Cell. Mol. Life Sci., 61, 1633-1651.
[Pfeffer 2006] Pfeffer, J.; Richter, S.; Nieveler, J.; Hansen, C.E.; Rhlid, R.B.; Schmid, R.D.; Rusnak, M. High yield expression of lipase A from Candida antarctica in the methylotrophic yeast Pichia pastoris and its purification and characterisation (2006), Appl. Microbiol. Biotechnol., 72, 931-938.
[Pilarek 2007] Pilarek, M.; Szewczyk, K.W. Kinetic model of 1,3-specific triacylglycerols alcoholysis catalyzed by lipases (2007), J. Biotechnol., 127, 736-744.
[Paula 2007] Paula, A.V.; Urioste, D.; Santos, J.C.; de Castro, H.F. Porcine pancreatic lipase immobilized on polysiloxane-polyvinyl alcohol hybrid matrix: catalytic properties and feasibility to mediate synthesis of surfactants and biodiesel (2007), J. Chem. Technol. Biotechnol., 82, 281-288.
[Lee 2007] Lee, K.W.; Bae, H.A.; Lee, Y.H. Molecular cloning and functional expression of esf gene encoding enantioselective lipase from Serratia marcescens ES-2 for kinetic resolution of optically active (S)-flurbiprofen (2007), J. Microbiol. Biotechnol., 17, 74-80.
[Bae 2006] Bae, H.; Lee, K.; Lee, Y. Enantioselective properties of extracellular lipase from Serratia marcescens ES-2 for kinetic resolution of (S)-flurbiprofen (2006), J. Mol. Catal. B, 40, 24-29.
[Bezbradica 2007] Bezbradica, D.; Mijin, D.; Siler-Marinkovic, S.; Knezevic, Z. The effect of substrate polarity on the lipase-catalyzed synthesis of aroma esters in solvent-free systems (2007), J. Mol. Catal. B, 45, 97-101.
[Tanino 2009] Tanino, T.; Aoki, T.; Chung, W.Y.; Watanabe, Y.; Ogino, C.; Fukuda, H.; Kondo, A. Improvement of a Candida antarctica lipase B-displaying yeast whole-cell biocatalyst and its application to the polyester synthesis reaction (2009), Appl. Microbiol. Biotechnol., 82, 59-66.
[Schoffelen 2008] Schoffelen, S.; Lambermon, M.H.; van Eldijk, M.B.; van Hest, J.C. Site-specific modification of Candida antarctica lipase B via residue-specific incorporation of a non-canonical amino acid (2008), Bioconjug. Chem., 19, 1127-1131.
[Chen 2008a] Chen, B.; Hu, J.; Miller, E.M.; Xie, W.; Cai, M.; Gross, R.A. Candida antarctica lipase B chemically immobilized on epoxy-activated micro- and nanobeads: catalysts for polyester synthesis (2008), Biomacromolecules, 9, 463-471.
[Hilterhaus 2008] Hilterhaus, L.; Minow, B.; Mueller, J.; Berheide, M.; Quitmann, H.; Katzer, M.; Thum, O.; Antranikian, G.; Zeng, A.P.; Liese, A. Practical application of different enzymes immobilized on sepabeads (2008), Bioprocess Biosyst. Eng., 31, 163-171.
[Joseph 2008] Joseph, B.; Ramteke, P.W.; Thomas, G. Cold active microbial lipases: some hot issues and recent developments (2008), Biotechnol. Adv., 26, 457-470.
[Edashige 2008] Edashige, Y.; Murakami, N.; Tsujita, T. Inhibitory effect of pectin from the segment membrane of citrus fruits on lipase activity (2008), J. Nutr. Sci. Vitaminol., 54, 409-415.
[Utsugi 2009] Utsugi, A.; Kanda, A.; Hara, S. Lipase specificity in the transacylation of triacylglycerin (2009), J. Oleo Sci., 58, 123-132.
[Choo 2009] Choo, W.S.; Birch, E.J. Radical scavenging activity of lipophilized products from lipase-catalyzed transesterification of triolein with cinnamic and ferulic acids (2009), Lipids, 44, 145-152.
[Slanc 2009] Slanc, P.; Doljak, B.; Kreft, S.; Lunder, M.; Janes, D.; Strukelj, B. Screening of selected food and medicinal plant extracts for pancreatic lipase inhibition (2009), Phytother. Res., 23, 874-877.
[Zhao 2008] Zhao, L.; Xu, J.; Zhao, J.; Pan, J.; Wang, Z. Biochemical properties and potential applications of an organic solvent-tolerant lipase isolated from Serratia marcescens ECU1010 (2008), Process Biochem., 43, 626-633.
[Alatorre-Santamaria 2008] Alatorre-Santamaria, S.; Rodriguez-Mata, M.; Gotor-Fernandez, V.; de Mattos, M.C.; Sayago, F.J.; Jimenez, A.I.; Cativiela, C.; Gotor, V. Efficient access to enantiomerically pure cyclic alpha-amino esters through a lipase-catalyzed kinetic resolution (2008), Tetrahedron Asymmetry, 19, 1714-1719.
[Deiuliis 2008] Deiuliis, J.A.; Shin, J.; Bae, D.; Azain, M.J.; Barb, R.; Lee, K. Developmental, hormonal, and nutritional regulation of porcine adipose triglyceride lipase (ATGL) (2008), Lipids, 43, 215-225.
[Wang 2010] Wang, Y.; Zhao, J.; Xu, J.H.; Fan, L.Q.; Li, S.X.; Zhao, L.L.; Mao, X.B. Significantly improved expression and biochemical properties of recombinant Serratia marcescens lipase as robust biocatalyst for kinetic resolution of chiral ester (2010), Appl. Biochem. Biotechnol., 162, 2387-2399.
[Engstroem 2010] Engstroem, K.; Nyhlen, J.; Sandstroem, A.G.; Baeckvall, J.E. Directed evolution of an enantioselective lipase with broad substrate scope for hydrolysis of alpha-substituted esters (2010), J. Am. Chem. Soc., 132, 7038-7042.
[Brusamarelo 2010] Brusamarelo, C.Z.; Rosset, E.; de Cesaro, A.; Treichel, H.; de Oliveira, D.; Mazutti, M.A.; Di Luccio, M.; Oliveira, J.V. Kinetics of lipase-catalyzed synthesis of soybean fatty acid ethyl esters in pressurized propane (2010), J. Biotechnol., 147, 108-115.
[Juhl 2010] Juhl, P.B.; Doderer, K.; Hollmann, F.; Thum, O.; Pleiss, J. Engineering of Candida antarctica lipase B for hydrolysis of bulky carboxylic acid esters (2010), J. Biotechnol., 150, 474-480.
[Aloulou 2014] Aloulou, A.; Frikha, F.; Noiriel, A.; Bou Ali, M.; Abousalham, A. Kinetic and structural characterization of triacylglycerol lipases possessing phospholipase A1 activity (2014), Biochim. Biophys. Acta, 1841, 581-587.
[Wilcox 2014] Wilcox, M.D.; Brownlee, I.A.; Richardson, J.C.; Dettmar, P.W.; Pearson, J.P. The modulation of pancreatic lipase activity by alginates (2014), Food Chem., 146, 479-484.
[Bou Ali 2013] Bou Ali, M.; Karray, A.; Gargouri, Y.; Ben Ali, Y. N-terminal domain of turkey pancreatic lipase is active on long chain triacylglycerols and stabilized by colipase (2013), PLoS ONE, 8, e71605.